Complexity of GAL/SPX and receptor systems and pharmacological properties of SG2A
Spexin-Based Galanin Receptor Type 2 Agonist for Comorbid Mood Disorders and Abnormal Body Weight. Seongsik Yun, et al. Front Neurosci. 2019;13:391. PMC6482256, F1

Complexity of GAL/SPX and receptor systems and pharmacological properties of SG2A. The natural ligand GAL binds to GAL1 receptor and GAL2 receptor with high affinity but shows relatively low affinity to GAL3 receptor. SPX has high potency to activate GAL2 receptor and GAL3 receptor but does not activate GAL1 receptor (). The synthetic ligand SPX-based GAL2 receptor agonist (SG2A) exhibits exclusive selectivity toward GAL2 receptor but not GAL1 receptor and GAL3 receptor (Reyes-Alcaraz et al.,2016). GAL receptors have a wide range of physiological functions through subtype-specific signaling pathways. Upon stimulation by a ligand, GAL1 receptor and GAL3 receptor induce inhibitory Gisignaling, whereas GAL2 receptor triggers stimulatory Gqsignaling. The GAL-induced GAL2 receptor activation induces Gq-coupled signaling followed by the β-arrestin (βA)-mediated pathway, including receptor desensitization/internalization and initiation of an alternative signaling. Thus, GAL behaves as a classical agonist equally inducing Gq-coupled and β-arrestin-mediated pathways. Unlike GAL, SPX and SG2A exhibit a biased GAL2 receptor agonism toward the Gq-coupled pathway over β-arrestin-mediated pathway such that they induce receptor internalization much less than GAL ().

Automatic matches of the figure's words to Mus musculus gene names (unchecked): Gal, Spx, ba
